AoL4, Cytochrome P450 (MITE MITE0000206; uniprot Q2U1B3, genpept BAE64652.1)

Cofactors: Heme, Fe

Reaction 1: hydroxylation. AoL4 is a P450 responsible for converting aristolochene to 8-hydroxy aristolochene
  C=C(C)[C@H]1CC=C2CCC[C@H](C)[C@@]2(C)C1 => C=C(C)[C@@H]1C[C@@]2(C)C(=C[C@H]1O)CCC[C@@H]2C (Hydroxylation) [intermediate]
  reaction SMARTS: [#6:1]1-[#6:15]-[#6@:13](\[#6:14])-[#6@@:4]2(\[#6:12])-[#6:5]-[#6@@:6](/[#6:9](-[#6:11])=[#6:10])-[#6:7]-[#6:8]=[#6:3]-2-[#6:2]-1>>[#6:1]1-[#6:15]-[#6@:13](\[#6:14])-[#6@@:4]2(\[#6:12])-[#6:5]-[#6@@:6](/[#6:9](=[#6:10])-[#6:11])-[#6@:7](\[#8])-[#6:8]=[#6:3]-2-[#6:2]-1
  evidence: Inference from genomic data and chemical structure; doi:10.1039/d3sc04172g

References: doi:10.1039/d3sc04172g